Pathway figure: MAPK and NFKB signaling pathway of ginkgolides in the regulation of IIR
Paper: Role of Ginkgolides in the Inflammatory Immune Response of Neurological Diseases: A Review of Current Literatures. Chunrong Li, et al. Front Syst Neurosci. 2020;14:45. PMC7411855, F3
Text mining of the figure suggests these Homo sapiens genes: TLR4, TLR1, TLR6, MYD88, IRAK4, IRAK1, TBK1, IRF7

Caption: MAPK and NF-κB signaling pathway of ginkgolides in the regulation of IIR. Lipopolysaccharide stimulates the dimerization of TLR4 and activates the conserved MAPK tertiary kinase cascade through MyD88, interleukin-1 receptor-associated kinase, which leads to the activation of transcription factors. Finally, it promotes the expression of inflammatory factors in target cells, thus participating in the inflammatory reaction process induced by lipopolysaccharide. As shown in the figure, ginkgolides have effects on MAPK and TLRs/MyD88/NF-κB signaling transduction pathway. It can down-regulate MyD88, transforming growth factor-β-activated kinase-1, IκB kinases, IκBα, extracellular signal-regulated protein kinase 1/2, extracellular signal-regulated JNK, and p38, ultimately reducing inflammation. MAPK, mitogen-activated protein kinase; NF-κB, nuclear factor-kappa B; IIR, inflammatory immune response; MyD88, myeloid differentiation primary response 88; TLR, toll-like receptor.TLR, toll-like receptor; MyD88, myeloid differentiation primary response 88; IRAK, interleukin-1 receptor-associated kinase; TAK1, transforming growth factor-β-activated kinase-1; IKK, IκB kinases; MAP3K, mitogen-activated protein kinase kinase kinase; ERK, extracellular signal-regulated protein-1; JNK, c-Jun amino-terminal kinase; NF-κB, nuclear factor-κB; AP1, activator protein-1; TBK1, TANK-binding kinase 1; IRF, interferon regulatory factor; IIR, inflammatory immune response.
